N(omega)-(1-hydroxy-2-oxoethyl)-L-arginyl-[protein] (cpd42781) in ModelSEED biochemistry

Formed in:
- Glyoxal + L-Arginyl-protein <=> N(omega)-(1-hydroxy-2-oxoethyl)-L-arginyl-[protein] (rxn54242)
Consumed in:
- H2O + N(omega)-(1-hydroxy-2-oxoethyl)-L-arginyl-[protein] <=> H+ + Glycolate + L-Arginyl-protein (rxn54239)